NP260
Canis lupus familiaris, Comparative Toxicogenomics Database, MeSH C000589285

NP260 results in increased expression of protein:
- GPT, SORD (PMID 24699182)

NP260 results in increased expression of mRNA:
- MIR122 (PMID 24699182)
